MNXR181778: aldehyde dehydrogenase [NAD(P)+]

Reaction: NADH (MNXM10) + (9Z,11E,13Z)-octadecatrienoic acid (MNXM733907) = cis-9-octadecenal (MNXM737572) + NAD(+) (MNXM8) + H2O (WATER)
Not balanced or not checked.
Compounds:
- NADH (MNXM10; chebi:57945), C21H27N7O14P2, charge -2, SMILES NC(=O)C1=CN([C@@H]2O[C@H](COP(=O)([O-])OP(=O)([O-])OC[C@H]3O[C@@H](N4C=NC5=C4N=CN=C5N)[C@H](O)[C@@H]3O)[C@@H](O)[C@H]2O)C=CC1
- (9Z,11E,13Z)-octadecatrienoic acid (MNXM733907; chebi:8638), C18H30O2, charge 0, SMILES CCCC/C=C\C=C\C=C/CCCCCCCC(=O)O
- cis-9-octadecenal (MNXM737572; metacycM:CPD-12667), C18H34O, charge 0, SMILES CCCCCCCC/C=C\CCCCCCCC=O
- NAD(+) (MNXM8; chebi:57540), C21H26N7O14P2, charge -1, SMILES NC(=O)C1=CC=C[N+]([C@@H]2O[C@H](COP(=O)([O-])OP(=O)([O-])OC[C@H]3O[C@@H](N4C=NC5=C4N=CN=C5N)[C@H](O)[C@@H]3O)[C@@H](O)[C@H]2O)=C1
- H2O (WATER; mnx:WATER), H2O, charge 0, SMILES [H]O[H]
EC numbers: 1.2.1.5 (aldehyde dehydrogenase [NAD(P)(+)])

The same reaction in each source database:
- ModelSEED rxn36461 (aldehyde dehydrogenase [NAD(P)+]; ALDEHYDE-DEHYDROGENASE-NADORNOP+-RXN.c.metaexp.CPD-12667_CPD-8229_NAD_NADH; ALDH; aldehyde:NAD(P)+ oxidoreductase): H2O + NAD + 9-octadecenal = NADH + 6 H+ + Punicic acid
